Regulon: L19_leader regulon
Species: Clostridium sp. OhILAs
Database: RegPrecise 3
Biological process: Ribosome biogenesis
Regulator family: RF00556
Regulog: L19_leader - Clostridiaceae
Regulator type: RNA regulatory element
Size: 1 genes in 1 operons
Method: comparative genomics reconstruction; positions are relative to the first gene's start codon

Regulated operons:
- rplS. Element: GGACGTTCCTCTACA... at -57 (score 18.6). Genes: rplS (Clos_1468): LSU ribosomal protein L19p.
